Enzyme class EC 7.2.2.-: Translocases > Catalysing the translocation of inorganic cations > Linked to the hydrolysis of a nucleoside triphosphate

Members:

- EC 7.2.2.1: Na(+)-transporting two-sector ATPase. 4 Na(+)(in) + ATP + H2O = 4 Na(+)(out) + ADP + phosphate + H(+)
- EC 7.2.2.2: ABC-type Cd(2+) transporter. Cd(2+)(in) + ATP + H2O = Cd(2+)(out) + ADP + phosphate + H(+)
- EC 7.2.2.3: P-type Na(+) transporter. Na(+)(in) + ATP + H2O = Na(+)(out) + ADP + phosphate + H(+)
- EC 7.2.2.4: ABC-type Na(+) transporter. Na(+)(in) + ATP + H2O = Na(+)(out) + ADP + phosphate + H(+)
- EC 7.2.2.5: ABC-type Mn(2+) transporter. Mn(2+)(out) + ATP + H2O = Mn(2+)(in) + ADP + phosphate + H(+)
- EC 7.2.2.6: P-type K(+) transporter. K(+)(out) + ATP + H2O = K(+)(in) + ADP + phosphate + H(+)
- EC 7.2.2.7: ABC-type Fe(3+) transporter. Fe(3+)(out) + ATP + H2O = Fe(3+)(in) + ADP + phosphate + H(+)
- EC 7.2.2.8: P-type Cu(+) transporter. Cu(+)(in) + ATP + H2O = Cu(+)(out) + ADP + phosphate + H(+)
- EC 7.2.2.9: P-type Cu(2+) transporter. Cu(2+)(in) + ATP + H2O = Cu(2+)(out) + ADP + phosphate + H(+)
- EC 7.2.2.10: P-type Ca(2+) transporter. Ca(2+)(in) + ATP + H2O = Ca(2+)(out) + ADP + phosphate + H(+)
- EC 7.2.2.11: ABC-type Ni(2+) transporter. Ni(2+)(out) + ATP + H2O = Ni(2+)(in) + ADP + phosphate + H(+)
- EC 7.2.2.12: P-type Zn(2+) transporter. Zn(2+)(in) + ATP + H2O = Zn(2+)(out) + ADP + phosphate + H(+)
- EC 7.2.2.13: Na(+)/K(+)-exchanging ATPase. 2 K(+)(out) + 3 Na(+)(in) + ATP + H2O = 2 K(+)(in) + 3 Na(+)(out) + ADP + phosphate + H(+)
- EC 7.2.2.14: P-type Mg(2+) transporter. Mg(2+)(out) + ATP + H2O = Mg(2+)(in) + ADP + phosphate + H(+)
- EC 7.2.2.15: P-type Ag(+) transporter. Ag(+)(in) + ATP + H2O = Ag(+)(out) + ADP + phosphate + H(+)
- EC 7.2.2.16: ABC-type ferric hydroxamate transporter. ATP + H2O + Fe(3+)-hydroxamate complex-[hydroxamate-binding protein]Side 1 = ADP + phosphate + Fe(3+)-hydroxamate complexSide 2 + [hydroxamate-binding protein]Side 1
- EC 7.2.2.17: ABC-type ferric enterobactin transporter. Fe(III)-enterobactin(out) + ATP + H2O = Fe(III)-enterobactin(in) + ADP + phosphate + H(+)
- EC 7.2.2.18: ABC-type ferric citrate transporter. iron(III) dicitrate(out) + ATP + H2O = iron(III) dicitrate(in) + ADP + phosphate + H(+)
- EC 7.2.2.19: H(+)/K(+)-exchanging ATPase. K(+)(out) + ATP + H2O + H(+)(in) = K(+)(in) + ADP + phosphate + 2 H(+)(out)
- EC 7.2.2.20: ABC-type Zn(2+) transporter. Zn(2+)(out) + ATP(in) + H2O(in) = Zn(2+)(in) + ADP(in) + phosphate(in) + H(+)(in)
- EC 7.2.2.21: Cd(2+)-exporting ATPase. Cd(2+)(in) + ATP + H2O = Cd(2+)(out) + ADP + phosphate + H(+)
- EC 7.2.2.22: P-type Mn(2+) transporter. Mn(2+)(in) + ATP + H2O = Mn(2+)(out) + ADP + phosphate + H(+)
